sulindac sulfide
Rattus norvegicus, Comparative Toxicogenomics Database, MeSH C025462

Interactions in context:
- sulindac sulfide inhibits the reaction [APP protein results in increased uptake of Calcium] (PMID 18648507)
- BAK1 results in increased susceptibility to sulindac sulfide (PMID 18349538)

Effects on cell and tissue processes:
- sulindac sulfide results in decreased cell population proliferation, in Fibroblasts, Cell Line (PMID 11844707)
